Rho-Kinase Inhibition Ameliorates Metabolic Disorders through Activation of AMPK Pathway in Mice
Rho-Kinase Inhibition Ameliorates Metabolic Disorders through Activation of AMPK Pathway in Mice. Kazuki Noda, et al. PLoS One. 2014;9(11):e110446. PMC4217731, F7

Rho-kinase inhibition activates AMPKα2 via LKB1 pathway with a resultant increase in energy consumption and improvement of metabolic disorders (e.g. hypertension, obesity and hyperlipidemia). Although Rho-kinase inhibition also improves insulin tolerance, this might not be mediated by AMPK activation, at least in the present study.

Text mining of the figure suggests these Homo sapiens genes: PPARA, CPT1B, PPARGC1A, COX4I1, CPT1A
